# RNF113B
Type: protein
Organism: Homo sapiens
Identifier: Q8IZP6
Protein name: RING finger protein 113B

Curated causal relations that act on it:
1. Ub:E2 (complex: E2 conjugating enzyme, Ubiquitin) up-regulates the activity of RNF113B by ubiquitination.
  Evidence (PMID 34199813; Homo sapiens): The ubiquitination process is mediated sequentially by three classes of enzymes consisting of a Ub-activating enzyme E1, a Ub-conjugating enzyme E2, and a Ub ligase E3. Ub is first activated by E1 in an adenosine 5′-triphosphate (ATP)-dependent manner t